Left side:
- tricarballylate (outside): CHEBI:62517; formula C6H5O6, charge -3; SMILES O=C([O-])CC(CC(=O)[O-])C(=O)[O-]
- H(+) [hydron] (outside): CHEBI:15378; formula H, charge 1; SMILES [H+]
Right side:
- tricarballylate (inside): CHEBI:62517; formula C6H5O6, charge -3; SMILES O=C([O-])CC(CC(=O)[O-])C(=O)[O-]
- H(+) [hydron] (inside): CHEBI:15378; formula H, charge 1; SMILES [H+]
Reaction SMILES (left to right): O=C([O-])CC(CC(=O)[O-])C(=O)[O-].[H+]>>O=C([O-])CC(CC(=O)[O-])C(=O)[O-].[H+]
Status: approved, transport across a membrane, chemically balanced.

Enzymes curated in Swiss-Prot (2 proteins, 2 organisms):
- Acinetobacter baylyi (strain ATCC 33305 / BD413 / ADP1): tcuC, Tricarballylate:H(+) symporter (Q6FC17; curator inference; PMID:38289138)
- Salmonella typhimurium (strain LT2 / SGSC1412 / ATCC 700720): tcuC, Tricarballylate:H(+) symporter (P0A2G3; curator inference; PMID:14996793)

Literature: PMID:14996793

These participants make up RHEA:86667: tricarballylate(out) + H(+)(out) = tricarballylate(in) + H(+)(in)
Cross-references: MetaCyc RXN1R65-49
